Pathway figure: PI3K pathway targeting agents in development for the treatment of prostate cancer
Paper: AR Signaling and the PI3K Pathway in Prostate Cancer. Megan Crumbaker, et al. Cancers (Basel). 2017 Apr;9(4):34. PMC5406709, F1
Text mining of the figure suggests these Homo sapiens genes: PTEN, TSC2, TSC1
